MNXR175896: melatonin O-demethylase

Reaction: formaldehyde (MNXM1364673) + Oxidized-Flavoproteins (MNXM729102) + N-acetylserotonin (MNXM731095) + H2O (WATER) = melatonin (MNXM726720) + Reduced-Flavoproteins (MNXM728243) + O2 (MNXM735438)
Not balanced or not checked.
EC numbers: 1.14.14.1 (unspecific monooxygenase)

The same reaction in each source database:
- ModelSEED rxn21358 (melatonin O-demethylase; RXN-11057.c): O2 + Melatonin + Reduced-Flavoproteins = H2O + Formaldehyde + H+ + N-Acetylserotonin + Oxidized-Flavoproteins
- ModelSEED rxn37703 (melatonin O-demethylase; RXN-11057.r): O2 + Melatonin + Reduced-Flavoproteins = H2O + Formaldehyde + H+ + N-Acetylserotonin + Oxidized-Flavoproteins
